Relations of Homo sapiens NPIPA8 in Comparative Toxicogenomics Database, through Pathway Commons

NPIPA8 is affected by aflatoxin M1 [PMID 30928695]; all-trans-retinoic acid [PMID 33167477]; cadmium atom [PMID 35301059]; chromium(6+) [PMID 30690063]; doxorubicin [PMID 29803840].